Glucocorticoid biosynthesis in Bison bison (American bison) (Bos bison)

Class: Steroid biosynthesis

Member: Steroid 17-alpha-hydroxylase/17,20 lyase, gene CYP17A1, UniProt Q9GMC7, EC 1.14.14.19, 1.14.14.32
  a C21-steroid + reduced [NADPH--hemoprotein reductase] + O2 => a 17alpha-hydroxy-C21-steroid + oxidized [NADPH--hemoprotein reductase] + H2O + H(+) [RHEA:65760]
  progesterone + reduced [NADPH--hemoprotein reductase] + O2 => 17alpha-hydroxyprogesterone + oxidized [NADPH--hemoprotein reductase] + H2O + H(+) [RHEA:46308]
  pregnenolone + reduced [NADPH--hemoprotein reductase] + O2 => 17alpha-hydroxypregnenolone + oxidized [NADPH--hemoprotein reductase] + H2O + H(+) [RHEA:50236]
  17alpha-hydroxyprogesterone + reduced [NADPH--hemoprotein reductase] + O2 => androst-4-ene-3,17-dione + acetate + oxidized [NADPH--hemoprotein reductase] + H2O + 2 H(+) [RHEA:14753]
  17alpha-hydroxyprogesterone + reduced [NADPH--hemoprotein reductase] + O2 => 16alpha,17alpha-dihydroxyprogesterone + oxidized [NADPH--hemoprotein reductase] + H2O + H(+) [RHEA:53216]
  16alpha,17alpha-dihydroxyprogesterone + reduced [NADPH--hemoprotein reductase] + O2 => 6beta,16alpha,17alpha-trihydroxyprogesterone + oxidized [NADPH--hemoprotein reductase] + H2O + H(+) [RHEA:53220]
  17alpha-hydroxypregnenolone + reduced [NADPH--hemoprotein reductase] + O2 => 3beta-hydroxyandrost-5-en-17-one + acetate + oxidized [NADPH--hemoprotein reductase] + H2O + 2 H(+) [RHEA:50244]
  16alpha,17alpha-dihydroxypregnenolone + reduced [NADPH--hemoprotein reductase] + O2 => 3beta,16alpha-dihydroxy-androst-5-en-17-one + acetate + oxidized [NADPH--hemoprotein reductase] + H2O + 2 H(+) [RHEA:53224]
  3beta-hydroxyandrost-5-en-17-one + reduced [NADPH--hemoprotein reductase] + O2 => 3beta,16alpha-dihydroxy-androst-5-en-17-one + oxidized [NADPH--hemoprotein reductase] + H2O + H(+) [RHEA:47220]
  androst-4-ene-3,17-dione + reduced [NADPH--hemoprotein reductase] + O2 => 16alpha-hydroxyandrost-4-ene-3,17-dione + oxidized [NADPH--hemoprotein reductase] + H2O + H(+) [RHEA:53228]
  Cofactors: heme
  Regulation: Regulated predominantly by intracellular cAMP levels. The 17,20-lyase activity is stimulated by cytochrome b5, which acts as an allosteric effector increasing the Vmax of the lyase activity.
  Location: Endoplasmic reticulum membrane. Microsome membrane
  Function: A cytochrome P450 monooxygenase involved in corticoid and androgen biosynthesis. Catalyzes 17-alpha hydroxylation of C21 steroids, which is common for both pathways. A second oxidative step, required only for androgen synthesis, involves an acyl-carbon cleavage. The 17-alpha hydroxy intermediates, as part of adrenal glucocorticoids biosynthesis pathway, are precursors of cortisol. Hydroxylates steroid hormones, pregnenolone and progesterone to form 17-alpha hydroxy metabolites, followed by the cleavage of the C17-C20 bond to form C19 steroids, dehydroepiandrosterone (DHEA) and androstenedione. Has 16-alpha hydroxylase activity. Catalyzes 16-alpha hydroxylation of 17-alpha hydroxy pregnenolone, followed by the cleavage of the C17-C20 bond to form 16-alpha-hydroxy DHEA. Also 16-alpha hydroxylates androgens, relevant for estriol synthesis. Mechanistically, uses molecular oxygen inserting one oxygen atom into a substrate, and reducing the second into a water molecule, with two electrons provided by NADPH via cytochrome P450 reductase (CPR; NADPH-ferrihemoprotein reductase).
  Evidence for the pathway: by similarity
